# CDC5L
Organism: Homo sapiens
Identifier: Q99459
Protein name: Cell division cycle 5-like protein

Regulation collected from pathway and interaction resources:
- CDK1 (Cyclin-dependent kinase 1) activates CDC5L [NetworKIN, SIGNOR; PMID 17570479, 27210759]
- CHEK2 (Serine/threonine-protein kinase Chk2) inhibits CDC5L [SIGNOR; PMID 32059558]
- MELK (Maternal embryonic leucine zipper kinase) acts on CDC5L [HPRD, PhosphoPoint; PMID 16216881]
- TTF2 (Transcription termination factor 2) activates CDC5L [HPRD, IntAct, SIGNOR; PMID 12927788]
- Signalling regulators without a cited paper, each acts on CDC5L: CDK2 [PhosphoSite, iPTMnet]
- AR (Androgen receptor) regulates transcription of CDC5L [HTRIdb; PMID 20610535]
- Small molecules without a cited paper, each acts on CDC5L: 60750 [CancerDrugsDB]
- Phosphorylation at Ser410 by CDK2 [PhosphoSite]
- Phosphorylation at Thr411 by CDK2 [PhosphoSite]
- Binding partners, no direction known: BCAS2 [HINT, IntAct, Lit-BM-17; PMID 20176811, 20467437, 28076346, 28502770, 29301961, 29360106, 30705154, 30728453, 33007253, 33961781, 35705093, 36867703, 37165190, 22365833, 30021884, 11101529, 21536736]; CDC5L [HINT, Lit-BM-17; PMID 20176811, 20467437, 19641227]; CDKN1A [HPRD, Lit-BM-17, SPIKE; PMID 15232106, 16189514]; CDT1 [HPRD, Lit-BM-17; PMID 15232106]; CRNKL1 [HINT, SPIKE; PMID 28076346, 28502770, 29301961, 29360106, 30705154, 30728453, 33007253, 35705093, 36867703, 37165190, 17043677, 17145710]; CTNNBL1 [HINT, IntAct, Lit-BM-17; PMID 20176811, 24269683, 24598747, 35271311, 21385873]; EXOC7 [HINT, Lit-BM-17; PMID 20467437, 17043677]; HNRNPC [HINT, IntAct; PMID 20467437, 33961781, 30021884]; HOOK1 [HuRI, IntAct, SPIKE; PMID 17043677, 31413325, 32296183, 17145710]; KANSL1 [HINT, IntAct, Lit-BM-17, SPIKE; PMID 20467437, 17043677, 31413325, 17145710]; KDM1A [HINT, IntAct, Lit-BM-17, SPIKE; PMID 20467437, 17043677, 31413325, 17145710]; MACF1 [HINT, Lit-BM-17; PMID 20467437, 17043677]; MACF1 [HINT, Lit-BM-17; PMID 20467437, 17043677]; MCM10 [HPRD, Lit-BM-17, SPIKE; PMID 15232106, 16189514]; MCM3 [HPRD, Lit-BM-17, SPIKE; PMID 15232106, 16189514]; MCM4 [HPRD, Lit-BM-17, SPIKE; PMID 15232106, 17145710]; MCM5 [HPRD, SPIKE; PMID 15232106, 16189514]; ORC1 [HPRD, Lit-BM-17, SPIKE; PMID 15232106, 16189514]; ORC2 [HINT, HPRD, Lit-BM-17, SPIKE; PMID 20467437, 15232106, 16189514]; PLRG1 [BioGRID, HINT, HPRD, IntAct, Lit-BM-17, SPIKE; PMID 14576297, 11544257, 17353931, 20176811, 20467437, 33961781, 36867703, 11101529, 17145710]; PPP1CA [HINT, HPRD; PMID 20467437, 22940584, 10827081]; PPP1R13B [HuRI, IntAct, SPIKE; PMID 17043677, 31413325, 32296183, 17145710]; PPP1R8 [DOMINO, HPRD, Lit-BM-17, SPIKE; PMID 10827081, 16189514]; PRPF19 [HINT, IntAct, Lit-BM-17; PMID 19633697, 20176811, 20467437, 20595234, 28076346, 28502770, 29301961, 29360106, 30705154, 30728453, 33007253, 33961781, 35271311, 35705093, 36867703, 37165190, 11101529, 17276391]; SF3A2 [HINT, IntAct, SPIKE; PMID 20467437, 29360106, 29361316, 33243851, 35271311, 37165190, 17332742]; SMARCD1 [HINT, Lit-BM-17; PMID 20467437, 21988832]; SPTBN1 [HINT, IntAct, Lit-BM-17, SPIKE; PMID 20467437, 17043677, 31413325, 17145710]; YWHAG [DOMINO, HINT, HPRD, SPIKE; PMID 15324660, 17353931, 17145710]

Intercellular roles and location: intracellular